Reaction: hexadecanoyl-CoA (MNXM1106160) + [myelin proteolipid] (MNXM19499) = Palmitoyl-Myelin-proteolipids (MNXM588668) + CoA (MNXM727276)
Not balanced or not checked.

The same reaction in each source database:
- ModelSEED: Palmitoyl-CoA + Myelin-proteolipids = CoA + Palmitoyl-Myelin-proteolipids

Names: palmitoyl-CoA:[myelin-proteolipid] O-palmitoyltransferase; 2.3.1.100-RXN.c; [myelin-proteolipid] O-palmitoyltransferase; acyl-protein synthetase; myelin PLP acyltransferase; myelin-proteolipid O-palmitoyltransferase
EC numbers: 2.3.1.100 ([myelin-proteolipid] O-palmitoyltransferase)
Source identifiers: ModelSEED rxn17444
MetaNetX MNXR174022
